probable semialdehyde dehydrogenase (PA1253)

Organism: Pseudomonas aeruginosa PAO1
Location: Cytoplasmic
General function: metabolic process, oxidation-reduction process, 4-hydroxyproline catabolic process
Specific function: oxidoreductase activity, oxidoreductase activity, acting on the aldehyde or oxo group of donors, NAD or NADP as acceptor, 2,5-dioxovalerate dehydrogenase (NADP+) activity